Motoneuron axon pattering enabled by sema4c Drer
Organism: Danio rerio
Type: Gene Ontology causal activity model

Activities:
1. activity of sema4c [PMID 36010604]
   is causally upstream of or within motor neuron axon guidance [PMID 36010604]

Gene products: sema4c